ybx1 (ZFIN:ZDB-GENE-000629-3)
GO-CAM causal activity model. Organism: Danio rerio.

Annotated activities:
- ybx1 has RNA binding; input ndr1 [physical interaction: PMID 24040511]
- ybx1 has RNA binding; input lft1 [physical interaction: PMID 29059375]
- ybx1 has RNA binding; input lft2 [physical interaction: PMID 29059375]
- ybx1 has eukaryotic initiation factor 4E binding [direct assay: PMID 24040511]
- ybx1 acts causally upstream of or within establishment of RNA localization [mutant phenotype: PMID 24040511]
- ybx1 acts causally upstream of or within negative regulation of mRNA splicing, via spliceosome [mutant phenotype: PMID 24040511]
- ybx1 acts causally upstream of or within negative regulation of translational initiation [mutant phenotype: PMID 29059375]
- ybx1 acts causally upstream of or within negative regulation of mRNA processing [mutant phenotype: PMID 24040511]
Other statements:
- ybx1 (located in nucleus) [direct assay: PMID 28008157]